EC 2.3.3.5: 2-methylcitrate synthase

Other names: 2-methylcitrate oxaloacetate-lyase; MCS; methylcitrate synthase; methylcitrate synthetase
Class: Transferases (EC 2.-.-.-) > Acyltransferases (EC 2.3.-.-) > Acyl groups converted into alkyl groups on transfer (EC 2.3.3.-)
Reaction catalysed:
- propanoyl-CoA + oxaloacetate + H2O = (2S,3S)-2-methylcitrate + CoA + H(+)
Rhea reactions: propanoyl-CoA + oxaloacetate + H2O = (2S,3S)-2-methylcitrate + CoA + H(+) (RHEA:23780)
Comments:
- The enzyme acts on acetyl-CoA, propanoyl-CoA, butanoyl-CoA and pentanoyl-CoA.
- The relative rate of condensation of acetyl-CoA and oxaloacetate is 140% of that of propanoyl-CoA and oxaloacetate, but the enzyme is distinct from EC 2.3.3.1.
- Oxaloacetate cannot be replaced by glyoxylate, pyruvate or 2-oxoglutarate.
- Formerly EC 4.1.3.31.
Pathways recorded on its proteins:
- Organic acid metabolism; propanoate degradation (14)
- Carbohydrate metabolism; tricarboxylic acid cycle; isocitrate from oxaloacetate (8)
- Carbohydrate metabolism; tricarboxylic acid cycle (1)

Swiss-Prot proteins (15 in 14 organisms):
- Antarctic bacterium DS2-3R: gltA (O34002)
- Aspergillus fumigatus (Neosartorya fumigata): mcsA (Q50I20)
- Aspergillus fumigatus (strain CBS 144.89 / FGSC A1163 / CEA10) (Neosartorya fumigata): mcsA (B0YD89)
- Aspergillus nidulans (strain FGSC A4 / ATCC 38163 / CBS 112.46 / NRRL 194 / M139) (Emericella nidulans): mcsA (Q9TEM3)
- Corynebacterium glutamicum (strain ATCC 13032 / DSM 20300 / JCM 1318 / BCRC 11384 / CCUG 27702 / LMG 3730 / NBRC 12168 / NCIMB 10025 / NRRL B-2784 / 534): prpC1 (Q8NSH7), prpC2 (Q8NSL1)
- Cupriavidus necator (Alcaligenes eutrophus) (Ralstonia eutropha): prpC (Q937N9)
- Escherichia coli (strain K12): prpC (P31660)
- Fusarium solani (Filamentous fungus): mcsA (C7C435)
- Gibberella moniliformis (Maize ear and stalk rot fungus) (Fusarium verticillioides): mcsA (C7C436)
- Mycobacterium tuberculosis (strain ATCC 25618 / H37Rv): prpC (I6Y9Q3)
- Mycobacterium tuberculosis (strain ATCC 35801 / TMC 107 / Erdman): gltA1 (H8F0D7)
- Salmonella typhimurium (strain LT2 / SGSC1412 / ATCC 700720): prpC (Q56063)
- Shewanella oneidensis (strain ATCC 700550 / JCM 31522 / CIP 106686 / LMG 19005 / NCIMB 14063 / MR-1): prpC (Q8EJW2)
- Yarrowia lipolytica (strain CLIB 122 / E 150) (Yeast) (Candida lipolytica): YALI0E02684g (Q6C793)
